Selenocysteinyl-tRNA(Sec) biosynthesis in Mycolicibacterium paratuberculosis (strain ATCC BAA-968 / K-10) (Mycobacterium paratuberculosis)

Class: Aminoacyl-tRNA biosynthesis

Sub-pathway: L-seryl-tRNA(Sec) from L-serine and tRNA(Sec)
Step 1 of 1: Serine--tRNA ligase, gene serS (MAP_0197), UniProt Q745I8, EC 6.1.1.11
  tRNA(Ser) + L-serine + ATP = L-seryl-tRNA(Ser) + AMP + diphosphate + H(+) [RHEA:12292]
  tRNA(Sec) + L-serine + ATP = L-seryl-tRNA(Sec) + AMP + diphosphate + H(+) [RHEA:42580]
  Location: Cytoplasm
  Function: Catalyzes the attachment of serine to tRNA(Ser). Is also able to aminoacylate tRNA(Sec) with serine, to form the misacylated tRNA L-seryl-tRNA(Sec), which will be further converted into selenocysteinyl-tRNA(Sec).
  Evidence for the pathway: by sequence model
